Organism: Homo sapiens

Complexes listed under this subunit:
1. [this subunit] x2 [PDB; PDB:8pwl, PDB:8hae]

Subunit: HACE1